Organism: Mus musculus
Source: CORUM 5.0

Subunits:
Pik3cd
Pik3r3

Complex: Pik3cd-Pik3r3 complex